Organism: Homo sapiens
Source: UniProt tissue, tissue

Members (17):
ABCA10, AGMAT, CDH17, FOXF2, GPR183, GPX2, GSDMA, GSDMB, KRT19, MET, MT-RNR2, NHERF4, NMUR2, REG4, RETNLB, ST6GALNAC1, TRPV6

Category: Gastrointestinal tract